Complex: BLOC-3 complex
Organism: Homo sapiens
Complex Portal accession: CPX-5043
Also called: Biogenesis of Lysosome-related Organelles Complex-3
Assembly: Heterodimer

A guanine exchange factor (GEF) complex required for the biogenesis of specialized organelles of the endosomal-lysosomal system, such as melanosomes and platelet dense granules. Acts as GEF for RAB32 (Q13637) and RAB38 (P57729), promoting the exchange of GDP to GTP, converting them into an active GTP-bound form and inducing their recruitment to membrane. Once active, both interact with the AP-1 (CPX-5047, CPX-5048 and CPX-5049), the AP-3 (CPX-5051 and CPX-5052) and the BLOC-2 (CPX-5044) adapter complexes, to regulate cargo delivery to nascent melanosomes and platelet dense granules. Mutations in HPS1 are the most frequent cause of Hermansky-Pudlak syndrome.

Properties: HPS1 and HPS4 interact directly to form a 1:1 heterodimer with an asymmetric shape. MW: 140- 175 kDa The Leu668Pro HPS1 mutant appears to be functionally incapable of assembling with HPS4 in the BLOC-3 protein complex.

Gene Ontology: platelet dense granule organization (GO:0060155); BLOC-3 complex (GO:0031085); cytoplasm (GO:0005737); guanyl-nucleotide exchange factor activity (GO:0005085); melanosome assembly (GO:1903232)

Components:
1. HPS1 (BLOC-3 complex member HPS1, UniProt Q92902), 1 copy
2. HPS4 (BLOC-3 complex member HPS4, UniProt Q9NQG7), 1 copy

Disease: Hermansky-Pudlak syndrome [MONDO:0019312]: Hermansky-Pudlak syndrome (HSP) is a multi-system disorder characterized by oculocutaneous albinism, bleeding diathesis and, in some cases, neutropenia, pulmonary fibrosis, or granulomatous colitis. HPS comprises eight known disorders (HPS-1 to HPS-8), the majority of which present with the same clinical phenotype to varying degrees of severity.
Reactome: R-HSA-8877746
Evidence: physical interaction evidence used in manual assertion (ECO:0000353); intact:EBI-704408
References: PMID 23247405, PMID 23174301, PMID 23726022, PMID 20048159, PMID 30387913